elesclomol
Homo sapiens, Comparative Toxicogenomics Database, MeSH C512195

Elesclomol results in increased expression of mRNA:
- BAG3, CHORDC1, CLK1, CRYAB, CXCL8, DNAJB1, DNAJB4, DNAJB9, FTL, GCLM, GLA, HERPUD1, HMOX1, HSPA1A, HSPA1B, HSPA6, HSPH1, IER5, IFRD1, MALAT1, MT1E, MT1F, MT1G, MT1H, MT1M, MT1X, OSER1, PMAIP1, PPP1R15A, PSMC1, PSMC4, PSMC6, PSMD1, PSMD12, PSMD2, PSME4, RB1CC1, SAT1, SDE2, SLC19A2, SLC30A1, SLC7A11, TRIB3, TXNRD1, UFM1, USPL1, YRDC, ZC3HAV1, ZFAND2A, ZNF394 (PMID 18723479)

Elesclomol results in increased activity of protein:
- HSF1 (PMID 34170685)

Interactions in context:
- Acetylcysteine inhibits the reaction [elesclomol results in increased expression of BAG3 mRNA] (PMID 18723479)
- 2-amino-4-(3,4-(methylenedioxy)benzylamino)-6-(3-methoxyphenyl)pyrimidine inhibits the reaction [[elesclomol co-treated with cupric chloride] results in decreased expression of CD274 mRNA] (PMID 39306268)
- 2-amino-4-(3,4-(methylenedioxy)benzylamino)-6-(3-methoxyphenyl)pyrimidine inhibits the reaction [[elesclomol co-treated with cupric chloride] results in decreased expression of CD274 protein] (PMID 39306268)
- [elesclomol co-treated with cupric chloride] results in decreased expression of CD274 mRNA (PMID 39306268)
- [elesclomol co-treated with cupric chloride] results in decreased expression of CD274 protein (PMID 39306268)
- Acetylcysteine inhibits the reaction [elesclomol results in increased expression of CLK1 mRNA] (PMID 18723479)
- 2-amino-4-(3,4-(methylenedioxy)benzylamino)-6-(3-methoxyphenyl)pyrimidine inhibits the reaction [[elesclomol co-treated with cupric chloride] results in decreased expression of CTNNB1 protein] (PMID 39306268)
- [elesclomol co-treated with cupric chloride] results in decreased expression of CTNNB1 protein (PMID 39306268)
- [elesclomol co-treated with cupric chloride] results in decreased expression of DLAT protein (PMID 39306268)
- Acetylcysteine inhibits the reaction [elesclomol results in increased expression of DNAJB1 mRNA] (PMID 18723479)
- Acetylcysteine inhibits the reaction [elesclomol results in increased expression of DNAJB4 mRNA] (PMID 18723479)
- [elesclomol co-treated with cupric chloride] results in decreased degradation of FDX1 protein (PMID 39306268)
- Acetylcysteine inhibits the reaction [elesclomol results in increased expression of GCLM mRNA] (PMID 18723479)
- Acetylcysteine inhibits the reaction [elesclomol results in increased expression of HERPUD1 mRNA] (PMID 18723479)
- Acetylcysteine inhibits the reaction [elesclomol results in increased expression of HMOX1 mRNA] (PMID 18723479)
- Acetylcysteine inhibits the reaction [elesclomol results in increased expression of HSPA1A mRNA] (PMID 18723479)
- Acetylcysteine inhibits the reaction [elesclomol results in increased expression of HSPA1B mRNA] (PMID 18723479)
- Acetylcysteine inhibits the reaction [elesclomol results in increased expression of IER5 mRNA] (PMID 18723479)
- 2-amino-4-(3,4-(methylenedioxy)benzylamino)-6-(3-methoxyphenyl)pyrimidine inhibits the reaction [[elesclomol co-treated with cupric chloride] results in increased expression of IFNG protein] (PMID 39306268)
- [elesclomol co-treated with cupric chloride] results in increased expression of IFNG protein (PMID 39306268)
- Acetylcysteine inhibits the reaction [elesclomol results in increased expression of IFRD1 mRNA] (PMID 18723479)
- Acetylcysteine inhibits the reaction [elesclomol results in increased expression of MALAT1 mRNA] (PMID 18723479)
- Acetylcysteine inhibits the reaction [elesclomol results in increased expression of MT1E mRNA] (PMID 18723479)
- Acetylcysteine inhibits the reaction [elesclomol results in increased expression of MT1F mRNA] (PMID 18723479)
- Acetylcysteine inhibits the reaction [elesclomol results in increased expression of MT1G mRNA] (PMID 18723479)
- Acetylcysteine inhibits the reaction [elesclomol results in increased expression of MT1H mRNA] (PMID 18723479)
- Acetylcysteine inhibits the reaction [elesclomol results in increased expression of MT1M mRNA] (PMID 18723479)
- Acetylcysteine inhibits the reaction [elesclomol results in increased expression of MT1X mRNA] (PMID 18723479)
- Acetylcysteine inhibits the reaction [elesclomol results in increased expression of OSER1 mRNA] (PMID 18723479)
- Acetylcysteine inhibits the reaction [elesclomol results in increased expression of PMAIP1 mRNA] (PMID 18723479)
- Acetylcysteine inhibits the reaction [elesclomol results in increased expression of PSME4 mRNA] (PMID 18723479)
- Acetylcysteine inhibits the reaction [elesclomol results in increased expression of SAT1 mRNA] (PMID 18723479)
- Acetylcysteine inhibits the reaction [elesclomol results in increased expression of SLC19A2 mRNA] (PMID 18723479)
- Acetylcysteine inhibits the reaction [elesclomol results in increased expression of SLC30A1 mRNA] (PMID 18723479)
- Acetylcysteine inhibits the reaction [elesclomol results in increased expression of SLC7A11 mRNA] (PMID 18723479)
- 2-amino-4-(3,4-(methylenedioxy)benzylamino)-6-(3-methoxyphenyl)pyrimidine inhibits the reaction [[elesclomol co-treated with cupric chloride] results in decreased expression of TCF4 protein] (PMID 39306268)
- [elesclomol co-treated with cupric chloride] results in decreased expression of TCF4 protein (PMID 39306268)
- 2-amino-4-(3,4-(methylenedioxy)benzylamino)-6-(3-methoxyphenyl)pyrimidine inhibits the reaction [[elesclomol co-treated with cupric chloride] results in increased expression of TNF protein] (PMID 39306268)
- [elesclomol co-treated with cupric chloride] results in increased expression of TNF protein (PMID 39306268)
- Acetylcysteine inhibits the reaction [elesclomol results in increased expression of TRIB3 mRNA] (PMID 18723479)
- Acetylcysteine inhibits the reaction [elesclomol results in increased expression of UFM1 mRNA] (PMID 18723479)
- Acetylcysteine inhibits the reaction [elesclomol results in increased expression of USPL1 mRNA] (PMID 18723479)
- Acetylcysteine inhibits the reaction [elesclomol results in increased expression of ZFAND2A mRNA] (PMID 18723479)
- Acetylcysteine inhibits the reaction [elesclomol results in increased expression of ZNF394 mRNA] (PMID 18723479)

Effects on cell and tissue processes:
- Acetylcysteine inhibits the reaction [elesclomol results in increased apoptotic process], in T-Lymphocytes, Cell Line, Tumor (PMID 18723479)
- elesclomol results in increased apoptotic process, in T-Lymphocytes, Cell Line, Tumor (PMID 18723479)
- elesclomol promotes the reaction [[TVB-3664 co-treated with trametinib] results in decreased cell population proliferation], in Melanocytes, Cell Line, Tumor (PMID 37072838)
- [elesclomol co-treated with cupric chloride] affects cellular copper ion homeostasis, in HT29 Cells (PMID 39306268)
- [elesclomol co-treated with cupric chloride] affects cellular copper ion homeostasis, in Colon, Cell Line, Tumor (PMID 39306268)
- [[elesclomol co-treated with cupric chloride] affects cellular copper ion homeostasis] which results in increased abundance of Copper, in HT29 Cells (PMID 39306268)
- [[elesclomol co-treated with cupric chloride] affects cellular copper ion homeostasis] which results in increased abundance of Copper, in Colon, Cell Line, Tumor (PMID 39306268)
- [elesclomol co-treated with cupric chloride] results in decreased cellular metabolic process, in HT29 Cells (PMID 39306268)
- [elesclomol co-treated with cupric chloride] results in decreased cellular metabolic process, in Colon, Cell Line, Tumor (PMID 39306268)
- elesclomol results in decreased regulation of mitochondrial membrane potential, in B-Lymphocytes, Cell Line, Tumor (PMID 18723479)
- Acetylcysteine inhibits the reaction [elesclomol results in increased response to oxidative stress], in B-Lymphocytes, Cell Line, Tumor (PMID 18723479)
- elesclomol results in increased response to oxidative stress, in B-Lymphocytes, Cell Line, Tumor (PMID 18723479)
